One subsystem of Haecon_GEMv05, a genome-scale metabolic model of Haemonchus contortus: 59 reactions and 47 genes.

reaction | equation | compartment | EC | gene rule | PMID
acyl-CoA:sphingosine N-acyltransferase | ceramide pool + CoA + H+ → sphingosine + acyl-CoA pool | Golgi apparatus | 3.5.1.23 | V3C99_001490 or V3C99_006110 | 16940153
Palmitoyl-CoA:L-serine C-palmitoyltransferase (decarboxylating) | H+ + palmitoyl-CoA + serine → 3-dehydrosphinganine + CO2 + CoA | cytosol | 2.3.1.50 | V3C99_011675 and V3C99_014944 | 17023427, 9363775, 17331073, 11242114, 10722674, 12704216, 1317856
Sphinganine:NADP+ 3-oxidoreductase | 3-dehydrosphinganine + H+ + NADPH → NADP+ + sphinganine | cytosol | 1.1.1.102 | V3C99_010050 | 15328338, 1317856
MAR00750 | sphinganine + acyl-CoA pool → CoA + dihydroceramide pool + H+ | cytosol | 2.3.1.24 | V3C99_005288 or V3C99_007732 or V3C99_018949 | 16793762, 16100120, 18165233, 1317856, 9655376
dihydroceramide,ferrocytochrome b5:oxygen oxidoreductase (C4-hydroxylating) | dihydroceramide pool + H+ + NADPH + O2 → H2O + NADP+ + phytoceramide pool | cytosol | 1.14.-.- | V3C99_010437 | 15063729
Phytoceramide amidohydrolase | H2O + phytoceramide pool → phytosphingosine + fatty acid pool | cytosol | 3.5.1.23 | V3C99_001490 or V3C99_006110 | 11356846
N-acylsphingosine amidohydrolase | dihydroceramide pool + H2O ⇌ sphinganine + fatty acid pool | cytosol | 3.5.1.23 | V3C99_001490 or V3C99_006110 | 12133002, 4475632, 5810070
MAR00754 | dihydroceramide pool + H+ + NADPH + O2 → ceramide pool + 2 H2O + NADP+ | cytosol | 1.14.-.- | V3C99_010437 | 11937514, 9188692, 16137923, 9312549, 9677340, 8449895, 10880336, 10722759
acyl-CoA:sphingosine N-acyltransferase | ceramide pool + CoA + H+ → sphingosine + acyl-CoA pool | cytosol | 2.3.1.24 | V3C99_005288 or V3C99_007732 or V3C99_018949 | 17713573, 1317856, 9655376
ATP:ceramide 1-phosphotransferase | ATP + ceramide pool → ADP + ceramide-1P pool + H+ | cytosol | 2.7.1.138 | V3C99_005103 | 11956206
3-sn-phosphatidate phosphohydrolase | ceramide-1P pool + H2O → ceramide pool + Pi | cytosol | 3.1.3.4 | V3C99_014798 | 8403799
UDP-glucose:N-acylsphingosine D-glucosyltransferase | ceramide pool + UDP-glucose → glucosylceramide pool + H+ + UDP | cytosol | 2.4.1.80 | V3C99_012481 | 10856719
D-Glucosyl-N-acylsphingosine glucohydrolase | glucosylceramide pool + H2O → ceramide pool + glucose | cytosol | 3.2.1.45 | V3C99_005471 or V3C99_007956 or V3C99_009070 | 12133002, 4475632, 5810070
Ceramide Diffusion | ceramide pool [extracellular] ⇌ ceramide pool [cytosol] | several | - | - | -
MAR08219 | dihydroceramide pool + NADP+ → ceramide pool + H+ + NADPH | cytosol | - | V3C99_010437 | -
MAR08220 | dihydroceramide pool + FAD → ceramide pool + FADH2 | cytosol | - | V3C99_010437 | -
MAR03238 | dihydroceramide pool + H+ + NADH + O2 → ceramide pool + 2 H2O + NAD+ | cytosol | - | - | 10722759, 10880336, 11937514, 8449895
Sphingolipid C-4 Hydroxylase (Des2) | dihydroceramide pool + H+ + NADPH + O2 → H2O + NADP+ + Phytoceramide | cytosol | - | V3C99_010437 | -
MAR00763 | CDP-choline + ceramide pool ⇌ CMP + H+ + SM pool | endoplasmic reticulum | 2.7.8.3 | - | 10856719, 13610834
3-sn-phosphatidate phosphohydrolase | H2O + sphingosine-1-phosphate → Pi + sphingosine | cytosol | 3.1.3.4 | V3C99_014798 | 9705349
sphingosine-1-phosphate palmitaldehyde-lyase (phosphoethanolamine-forming) | sphingosine-1-phosphate → ethanolamine-phosphate + hexadecenal | cytosol | 4.1.2.27 | V3C99_007569 | 18558101, 11018465, 2061324, 5432798
Sphinganine-1-phosphate pamlmitaldehyde-lyase | ethanolamine-phosphate + hexadecanal → sphinganine-1-phosphate | cytosol | 4.1.2.27 | V3C99_007569 | 8558101, 11018465, 2061324, 5432798
3-sn-phosphatidate phosphohydrolase | H2O + sphinganine-1-phosphate → Pi + sphinganine | cytosol | 3.1.3.4 | V3C99_014798 | 12411432, 12815058, 7575445
hexadecanal:NADP+ delta2-oxidoreductase | H+ + hexadecenal + NADPH → hexadecanal + NADP+ | cytosol | 1.3.1.27 | - | -
Sphingomyelin cholinephosphohydrolase | H2O + SM pool → ceramide pool + H+ + phosphocholine | cytosol | 3.1.4.12 | V3C99_004740 or V3C99_004774 or V3C99_007158 or V3C99_007502 or V3C99_009936 or V3C99_009939 | 10823942, 12885774, 37279
MAR08149 | globotriaosylceramide + UDP-N-acetyl-D-galactosamine → globoside + H+ + UDP | Golgi apparatus | 2.4.1.79 | V3C99_014280 or V3C99_014509 | -
MAR08150 | globoside + UDP-galactose → galactosylgloboside + H+ + UDP | Golgi apparatus | 2.4.1.- | V3C99_014280 or V3C99_014509 | -
MAR08197 | beta-GalNAc-globoside + H+ + UDP → globoside + UDP-N-acetyl-D-galactosamine | lysosome | - | - | -
MAR08201 | alpha-GalNAc-globoside + H+ + UDP → globoside + UDP-N-acetyl-D-galactosamine | lysosome | 3.2.1.49 | V3C99_013833 or V3C99_019109 | -
beta-D-Galactosyl-1,4-beta-D-glucosylceramide galactohydrolase | H2O + LacCer pool → galactose + glucosylceramide pool | lysosome | 3.2.1.23 | V3C99_008085 and V3C99_017083 | -
MAR08209 | H2O + sulfatide galactocerebroside → D-galactosyl-N-acylsphingosine + H+ + sulfate | lysosome | - | V3C99_011419 or V3C99_014604 or V3C99_014609 | -
N-Acylsphingosine amidohydrolase | ceramide pool + H2O → sphingosine + fatty acid pool | lysosome | - | V3C99_006110 | -
Digalactosylceramide galactohydrolase | digalactosylceramide + H2O → D-galactosyl-N-acylsphingosine + galactose | lysosome | 3.2.1.22 | V3C99_019109 | -
MAR08224 | acetyl-CoA + GD3 → 9-O-acetylated-GD3 + CoA | cytosol | - | V3C99_013341 | -
MAR08226 | acetyl-CoA + GD3 → 9-O-acetylated-GD3 + CoA | Golgi apparatus | - | V3C99_013341 | -
MAR08227 | acetyl-CoA + GT3 → 9-O-acetylated-GT3 + CoA | cytosol | - | V3C99_013341 | -
MAR08228 | acetyl-CoA + GT3 → 9-O-acetylated-GT3 + CoA | Golgi apparatus | - | V3C99_013341 | -
Sphinganine-1-phosphate pamlmitaldehyde-lyase | sphinganine-1-phosphate → ethanolamine-phosphate + hexadecanal | endoplasmic reticulum | 4.1.2.27 | V3C99_007569 | -
MAR08238 | H2O + sphingosine-1-phosphate → ethanolamine-phosphate + H+ + palmitate | endoplasmic reticulum | 4.1.2.27 | V3C99_007569 | -
MAR08245 | H2O + SM pool → sphingosylphosphorylcholine + fatty acid pool | cytosol | - | - | -
MAR08246 | H2O + sphingosylphosphorylcholine → H+ + phosphocholine + sphingosine | cytosol | 3.1.4.12 | V3C99_004740 or V3C99_004774 or V3C99_007158 or V3C99_007502 or V3C99_009936 or V3C99_009939 | -
UDP-glucose:N-acylsphingosine D-glucosyltransferase | ceramide pool + UDP-glucose → glucosylceramide pool + H+ + UDP | endoplasmic reticulum | 2.4.1.80 | V3C99_012481 | -
UDP-alpha-D-galactose:beta-D-glucosyl-(1<->1)-ceramide 4-beta-D-galactosyltransferase | glucosylceramide pool + UDP-galactose → H+ + LacCer pool + UDP | endoplasmic reticulum | 2.4.1.- | V3C99_000313 or V3C99_001174 or V3C99_001596 or V3C99_002188 or V3C99_005916 or V3C99_006128 or V3C99_006206 or V3C99_011275 or V3C99_014280 or V3C99_014509 or V3C99_014928 or V3C99_016014 or V3C99_016015 or V3C99_016414 or V3C99_019188 | 10856719
Beta-Galactosidase, Plasma Membrane | H2O + Galactosyl Glucosyl Ceramide → galactose + glucosylceramide pool | extracellular | - | V3C99_008085 | -
MAR00766 | galactose + glucosylceramide pool → H2O + LacCer pool | extracellular | 3.2.1.23 | V3C99_008085 | 12133002, 4475632, 5810070
Beta-Glucosidase, Plasma Membrane (Gba2) | glucosylceramide pool + H2O → glucose + ceramide pool | extracellular | - | V3C99_005471 | -
Beta-Galactosidase, Lysosomal | H2O + Ganglioside Gm1 → galactose + GM2 | lysosome | - | V3C99_008085 | -
Hexosaminidase A, Lysosomal | GM2 + H2O → GM3 + N-acetylgalactosamine | lysosome | - | V3C99_014236 or V3C99_014237 | -
Sialidase, Lysosomal (Neu1) | GM3 + H2O → N-acetylneuraminate + Galactosyl Glucosyl Ceramide | lysosome | - | V3C99_008085 | -
Beta-Galactosidase, Lysosomal | H2O + GA1 → galactose + GA2 | lysosome | - | V3C99_008085 | -
Hexosaminidase A;Lysosomal Or Hexosaminidase B;Lysosomal | H2O + GA2 → N-acetylgalactosamine + Galactosyl Glucosyl Ceramide | lysosome | - | V3C99_014236 or V3C99_014237 | -
Beta-Galactosidase, Lysosomal | H2O + GD1b → galactose + GD2 | lysosome | - | V3C99_008085 | -
Hexosaminidase A, Lysosomal | H2O + GD2 → N-acetylgalactosamine + GD3 | lysosome | - | V3C99_014236 or V3C99_014237 | -
Beta-Galactosidase Lysosomal | H2O + GM1alpha → galactose + GM2alpha | lysosome | - | V3C99_008085 | -
Alpha-Galactosidase, Lysosomal | globotriaosylceramide + H2O → galactose + Galactosyl Glucosyl Ceramide | lysosome | - | V3C99_019109 | -
Hexosaminidase A, Plasma Membrane | H2O + GM2 → N-acetylgalactosamine + GM3 | extracellular | - | V3C99_014236 or V3C99_014237 | -
Sialidase, Plasma Membrane (Neu3) | GD1c + H2O → N-acetylneuraminate + GM1b | extracellular | - | - | -
Sphingomyelin Synthase | ceramide pool + PC-LD pool → SM pool + 1,2-diacylglycerol-LD-PC pool | nucleus | - | - | -
Sphingosine-1-Phosphate Lyase 1 (Phytosphingosine-1-Phosphate, Cytosol) | Phytosphingosine-1-Phosphate → ethanolamine-phosphate + 2-Hydroxyhexadecanal | cytosol | - | - | -

Genes: V3C99_010437, V3C99_001490, V3C99_006110, V3C99_011675, V3C99_014944, V3C99_010050, V3C99_014798, V3C99_007569, V3C99_005288, V3C99_007732, V3C99_018949, V3C99_005103, V3C99_012481, V3C99_005471, V3C99_007956, V3C99_009070, V3C99_000313, V3C99_001174, V3C99_001596, V3C99_002188, V3C99_005916, V3C99_006128, V3C99_006206, V3C99_011275, V3C99_014280, V3C99_014509, V3C99_014928, V3C99_016014, V3C99_016015, V3C99_016414, V3C99_019188, V3C99_008085, V3C99_004740, V3C99_004774, V3C99_007158, V3C99_007502, V3C99_009936, V3C99_009939, V3C99_013833, V3C99_019109, V3C99_017083, V3C99_011419, V3C99_014604, V3C99_014609, V3C99_013341, V3C99_014236, V3C99_014237

Subsystem: Sphingolipid metabolism